Automatic matches of the figure's words to Homo sapiens gene names (unchecked): HGF, GAS6, IGF1R, AXL, EGFR, MTOR
Automatic matches of the figure's words to Mus musculus gene names (unchecked): Hgf, Gas6, Axl, Egfr, ras, Mtor

Caption: EGFR signaling pathways and receptor cross-talk. Activation of EGFR propagates downstream pro-growth signals through the MAPK pathway (RAS-RAF-MEK-ERK) and PI3K-AKT-mTOR pathway. Targets for potential combinatorial therapeutic strategies to overcome resistance are noted.
Paper: Therapeutic Strategies Utilized in the Setting of Acquired Resistance to EGFR Tyrosine Kinase Inhibitors. Helena A. Yu, et al. Clin Cancer Res. ;20(23):5898-5907. PMC4253858, F1
Pathway figure: EGFR signaling pathways and receptor cross-talk
